Pathway figure: PTEN- and IPMK-mediated nuclear phosphoinositide signaling through SF-1
Paper: Signaling through non-membrane nuclear phosphoinositide binding proteins in human health and disease. Jamal M. Bryant, et al. J Lipid Res. 2019 Feb;60(2):299-311. PMC6358298, F3
Automatic matches of the figure's words to Homo sapiens gene names (unchecked): IPMK, PTEN, INS

Caption: Model of PTEN- and IPMK-mediated nuclear phosphoinositide signaling through SF-1. A: IPMK is a nuclear protein conserved in all eukaryotes () that was first characterized functionally as a transcriptional coregulator (, ) before the inositol kinase enzyme activity was discovered (). B: Shortly thereafter, Adam Resnick in Solomon Synder’s laboratory discovered that IPMK also has a PI3-kinase enzyme activity, with the ability to phosphorylate PI(4,5)P2 in membrane systems (), confirmed to occur in vivo in mouse models (). IPMK is a close structural homolog to the IP3-kinase superfamily and protein kinase A (), but is structurally unrelated to the class 1 PI3-kinases. C: IPMK was then shown to bind and directly phosphorylate PI(4,5,)P2 bound to the nuclear receptor SF-1, generating PI(3,4,5)P3 bound to SF-1 resulting in robust activation of SF-1 transcriptional programs in human cell lines (). Nuclear PTEN opposes this function of IPMK, dephosphorylating PIP3 bound to SF-1 and downregulating SF-1 transcriptional activity (). This nuclear phosphoinositide signaling pathway is the first described in which the structural biology and mechanistic enzymology fully describe the mechanism of the signal transduction, which is extremely important in drug design efforts that could impact the clinic.
